# SIN3-ING1b complex I

Organism: Homo sapiens
Source: CORUM
Cell line: HeLa cells
Purification: anti bait coimmunoprecipitation; chromatography technology
Reference: PMID 11784859

SAP30 is a specific component of Sin3 complexes since it is absent in other HDAC1/2-containing complexes such as NuRD.

Subunits (9):
- ARID4B (AT-rich interaction domain 4B): AT-rich interactive domain-containing protein 4B
- HDAC1 (histone deacetylase 1): Histone deacetylase 1
- HDAC2 (histone deacetylase 2): Histone deacetylase 2
- ING1 (inhibitor of growth family member 1): Inhibitor of growth protein 1
- RBBP4 (RB binding protein 4, chromatin remodeling factor): Histone-binding protein RBBP4
- RBBP7 (RB binding protein 7, chromatin remodeling factor): Histone-binding protein RBBP7
- SAP18 (Sin3A associated protein 18): Histone deacetylase complex subunit SAP18
- SAP30 (Sin3A associated protein 30): Histone deacetylase complex subunit SAP30
- SIN3A (SIN3 transcription regulator family member A): Paired amphipathic helix protein Sin3a

Functions: histone deacetylase activity; nucleus; DNA topological change; chromatin remodeling; negative regulation of DNA-templated transcription; chromosome organization
